Signed pathway graph from BioCarta. Organism: Homo sapiens.

PIP2 activates or gives rise to (+) IP3; DAG
IP3 activates or gives rise to (+) Ca2+
Ca2+ activates or gives rise to (+) PKC
Ligand/GPCR/G-alpha-q is a complex of GPCR/G-alpha-q, Ligand
Ligand/GPCR/G-alpha-q activates or gives rise to (+) PLCB1
PLCB1 activates or gives rise to (+) DAG
DAG activates or gives rise to (+) PKC
PKC activates or gives rise to (+) PPP1R14A
PPP1R14A promotes (+) secretion (process)

Genes (3): PLCB1, PPP1R14A, PRRT2

Pathway: activation of pkc through g-protein coupled receptors